Leucine-rich a-2 glycoprotein as a potential biomarker of idiopathic multicentric Castleman disease with pulmonary involvement: a single-center case-control study from Japan
Leucine-rich a-2 glycoprotein as a potential biomarker of idiopathic multicentric Castleman disease with pulmonary involvement: a single-center case-control study from Japan. So Takata, et al. J Thorac Dis. 2022 May;14(5):1332-1341. PMC9186224, F5

Enrichment analysis findings. Using Reactome pathway analysis via R, we found that LRG and chemokines were linked via neutrophil degranulation. LRG, leucine-rich α2-glycoprotein. APRIL, proliferation-inducing ligand.

Possible Homo sapiens genes, matched automatically to the figure's text: CXCL11, CXCL10, CXCL12, CXCL13, CXCL14, CXCL9, PF4, CXCL1, CXCL2, CXCL3, CXCL5, CXCL6, CXCL8, PPBP, FZD4, NMUR1, LPAR3, LGR6, MRGPRX3, MRGPRX4, GPR151, OXER1, GPRC6A, MRGPRX1, VN1R17P, GPR166P, GRM1, GRM2, GRM3, GRM4, GRM5, GRM6, GRM7, GRM8, CASR, GABBR1, GABBR2, GPR156, GPR158, GPR179, GPRC5A, GPRC5B, GPRC5C, GPRC5D, LRG1, TNFSF13, ANP32B
